Curated lipid reactions of one Mus musculus enzyme (SwissLipids):

- H2O + Glucosyl ceramide (d18:1(4E)) => Ceramide (d18:1(4E)) + D-glucose [RHEA:13270]
- beta-D-glucosyl-N-hexadecanoylsphing-4E-enine + cholesterol => cholesteryl 3-beta-D-glucoside + N-hexadecanoylsphing-4-enine [RHEA:58317]

The entry described above is Gba (Lysosomal acid glucosylceramidase, P17439), Mus musculus.